Relations of Homo sapiens RAB9B in Comparative Toxicogenomics Database, through Pathway Commons
Gene-to-gene relations here were derived automatically, often by joining two papers through a shared chemical. They need not mean that one gene acts on the other.

RAB9B is affected by 2,3,7,8-tetrachlorodibenzodioxine [PMID 22574217]; CGP 52608 [PMID 28238834]; Resveratrol [PMID 23557933]; aflatoxin B1 [PMID 27153756]; amiodarone [PMID 19774075]; benzo[a]pyrene [PMID 27901495]; cadmium atom [PMID 35301059]; copper(II) sulfate [PMID 19549813]; doxorubicin [PMID 29803840]; folic acid [PMID 21867686]; nickel atom [PMID 24768652, 25583101]; nickel sulfate [PMID 22714537]; paracetamol [PMID 26690555, 33387578]; potassium chromate [PMID 22714537]; silicon dioxide [PMID 25895662]; tunicamycin [PMID 29453283]; valproic acid [PMID 25979313, 29154799].
RAB9B is in a complex with RORA.